Glycogenin catalyzes the synthesis of an oligo(1,4)glucose moiety covalently attached to itself
Signed pathway graph from Reactome. Organism: Homo sapiens.

UDPglucose activates or gives rise to (+) GYG1; UDP; GYG2
glycogenin-1 dimer activates or gives rise to (+) GYG1
GYG1 activates or gives rise to (+) UDP; GYG1
glycogenin-2 dimer activates or gives rise to (+) GYG2
GYG2 activates or gives rise to (+) UDP

Genes (2): GYG1, GYG2